Cebpb (MGI:MGI:88373)
Organism: Mus musculus
Type: Gene Ontology causal activity model

Annotated activities:
- Cebpb has DNA binding [direct assay: PMID 15870285]
- Cebpb has DNA-binding transcription activator activity, RNA polymerase II-specific; input Tfap2a; occurs in SO:0001668 (part of keratinocyte) [direct assay: PMID 10588870]
- Cebpb has DNA-binding transcription activator activity, RNA polymerase II-specific; input Krt10; occurs in SO:0001668 (part of keratinocyte) [direct assay: PMID 10588870]
- Cebpb has RNA polymerase II transcription regulatory region sequence-specific DNA binding [sequence orthology: PMID 7959007]
- Cebpb has chromatin binding [direct assay: PMID 21122806]
- Cebpb acts causally upstream of or within mammary gland epithelial cell differentiation (occurs in mammary gland alveolus; results in acquisition of features of epithelial cell) [mutant phenotype: PMID 10707954]
- Cebpb acts causally upstream of or within fat cell differentiation (results in acquisition of features of adipocyte) [direct assay: PMID 17888405]
- Cebpb acts causally upstream of or within negative regulation of neuron apoptotic process (occurs in inferior cervical ganglion) [direct assay: PMID 11684016]
- Cebpb acts causally upstream of or within positive regulation of osteoblast differentiation [direct assay: PMID 15175325]
- Cebpb acts causally upstream of or within neuron differentiation [direct assay: PMID 11733516]
- Cebpb acts causally upstream of or within positive regulation of transcription by RNA polymerase II (occurs in vascular associated smooth muscle cell; input Slc20a2; input Slc20a1) [genetic interaction: PMID 27812542]
- Cebpb acts causally upstream of or within positive regulation of transcription by RNA polymerase II [sequence orthology: PMID 7959007]
- Cebpb acts causally upstream of or within positive regulation of biomineral tissue development [sequence orthology: PMID 27812542]
- Cebpb acts causally upstream of or within cellular response to amino acid stimulus [direct assay: PMID 20548288]
- Cebpb acts causally upstream of or within positive regulation of transcription by RNA polymerase II (input Slc20a1) [genetic interaction: PMID 27812542]
- Cebpb acts causally upstream of or within regulation of interleukin-6 production [direct assay: PMID 11976687]
- Cebpb acts causally upstream of or within positive regulation of transcription by RNA polymerase II (input Apob) [direct assay: PMID 10859308]
- Cebpb acts causally upstream of or within mammary gland epithelial cell proliferation (occurs in mammary gland; acts on population of epithelial cell) [mutant phenotype: PMID 10683373]
- Cebpb acts causally upstream of or within negative regulation of DNA-templated transcription [direct assay: PMID 15175325]
- Cebpb acts causally upstream of or within fat cell differentiation [direct assay: PMID 15509789]
- Cebpb acts causally upstream of or within positive regulation of sodium-dependent phosphate transport [sequence orthology: PMID 27812542]
- Cebpb acts causally upstream of or within positive regulation of DNA-templated transcription [sequence orthology: PMID 27812542]
- Cebpb acts causally upstream of or within positive regulation of transcription by RNA polymerase II (input Cebpb) [genetic interaction: PMID 22078933]
- Cebpb acts causally upstream of or within embryonic placenta development (results in development of extraembryonic component) [genetic interaction: PMID 15509779]
- Cebpb has protein binding; input Med1 [physical interaction: PMID 18339625]
- Cebpb has protein binding; input Plac8 [physical interaction: PMID 21982742]
- Cebpb has protein binding; input Casp8 [physical interaction: PMID 11684016]
- Cebpb has protein binding; input Runx1t1 [physical interaction: PMID 15509789]
- Cebpb has protein binding; input Casp1 [physical interaction: PMID 11684016]
- Cebpb has protein binding; input Ncor2 [physical interaction: PMID 15870285]
- Cebpb has protein binding; input Rnf41 [physical interaction: PMID 22707723]
- Cebpb has protein binding; input Atf4 [physical interaction: PMID 27812542]
- Cebpb has protein binding; input Cebpd [physical interaction: PMID 12177065]
- Cebpb has sequence-specific DNA binding; input Krt10 [direct assay: PMID 10588870]
- Cebpb has sequence-specific DNA binding; input Ighe [direct assay: PMID 15659391]
Other statements:
- Cebpb (contributes to DNA-binding transcription factor activity, RNA polymerase II-specific (occurs in vascular associated smooth muscle cell; input Slc20a1)) [direct assay: PMID 27812542]
- Cebpb (contributes to DNA-binding transcription factor activity, RNA polymerase II-specific (occurs in vascular associated smooth muscle cell; input Slc20a2)) [direct assay: PMID 27812542]
- Cebpb (contributes to RNA polymerase II cis-regulatory region sequence-specific DNA binding (occurs in vascular associated smooth muscle cell; input Slc20a1)) [direct assay: PMID 27812542]
- Cebpb (contributes to RNA polymerase II cis-regulatory region sequence-specific DNA binding (occurs in vascular associated smooth muscle cell; input Slc20a2)) [direct assay: PMID 27812542]
- Cebpb (located in condensed chromosome, centromeric region (part of adipocyte)) [direct assay: PMID 21122806]
- Cebpb (located in cytoplasm) [direct assay: PMID 15870285]
- Cebpb (located in nuclear matrix) [direct assay: PMID 21122806]
- Cebpb (located in nucleus (part of epidermis; part of keratinocyte)) [direct assay: PMID 18824566]
- Cebpb (located in nucleus (part of keratinocyte)) [direct assay: PMID 10588870]
- Cebpb (located in nucleus) [direct assay: PMID 12871593]
- Cebpb (part of RNA polymerase II transcription regulator complex) [direct assay: PMID 27812542]